YFL068W (SGD:S000001826)
Organism: Saccharomyces cerevisiae S288C
Type: Gene Ontology causal activity model

Annotated activities:
- YFL068W has no recorded biological process [GO_REF:0000015]
- YFL068W has no recorded molecular function [GO_REF:0000015]
Other statements:
- YFL068W (located in cytosol) [PMID 26928762]